Organism: Mus musculus
Source: CORUM 5.0

Subunits:
Hnf4a
Ppargc1a
Sirt1

Complex: SIRT1-HNF4-alpha-PGC-1-alpha complex, in response to fasting